A compound

Properties:
  Formula: C18H32O4
  Exact mass: 312.2301
  Mol weight: 312.44

Reactions:
  9-Hydroxy-12-oxo-10(E),15(Z)-octadecadienoic acid + NADPH + H+ <=> this compound + NADP+ (R12141, EC 1.3.1.-)

Pathways:
  alpha-Linolenic acid metabolism (map00592)
  Biosynthesis of secondary metabolites (map01110)

This compound is 9-Hydroxy-12-oxo-15(Z)-octadecenoic acid.
KEGG compound C21924

Cross-references:
  PubChem: 376218957
  ChEBI: 182622
